ricinoleate biosynthesis

Organisms with evidence: Lunaria annua, Physaria, Physaria fendleri, Physaria lindheimeri, Ricinus communis, Arabidopsis thaliana, Physaria kathryn
Source: PlantCyc 17.0

Identifier: PWY-7618
Pathway class: Unsaturated Fatty Acid Biosynthesis; Hydroxylated Fatty Acid Biosynthesis
Linked pathways: oleoyl-CoA -> oleate biosynthesis I (plants)
Expected taxonomic range: Viridiplantae
References: PMID 7624314, 11171267, 16661734, 8784737

Summary:
General Background Plants contain significant amounts of hydroxy fatty acids in their sphingolipids. Ricinoleate occurs throughout the plant kingdom and is common in some species in particular. Castor oil extracted from Ricinus communis contains almost 90% ricinoleate. Ricinoleate is produced in large scale and used to produce sebacate, which is used in the production of some types of nylon and for production of high temperature greases for jet engines. About This Pathway The seeds of Arabidopsis [PMID 11171267] and Ricinus [PMID 16661734] accumulate the hydroxylated fatty acid ricinoleate. The key enzyme in ricinoleate biosynthesis is EC 1.14.18.4, phosphatidylcholine 12-monooxygenase [PMID 9680976]. The enzyme was originally characterized from Ricinus communis (castor bean). It is only expressed in developing seeds [PMID 17672910, 22319559] and s very similar to membrane-bound desaturases [PMID 7624314]. The in vivo substrate for the enzyme is 1-acyl-2-oleoyl-sn-glycero-3-phosphocholine [PMID 8784737]. Although enzymes that liberate free fatty acids from their lipid and CoA derivatives exist in the cell, free fatty acids are considered toxic and therefore are very rare inside the cell (Ed Cahoon 2013, personal communication).

Reactions in order:
1. a 1-acyl,2-oleoyl-sn-glycerol + CDP-choline => a 1-acyl-2-oleoyl-sn-glycero-3-phosphocholine + CMP + H+ (EC 2.7.8.2; RXN-19426)
   no enzyme is linked to this step in the database
2. a 1-acyl-2-oleoyl-sn-glycero-3-phosphocholine + dioxygen + a ferrocytochrome b5 + H+ => a 1-acyl-2-ricinoleoyl-sn-glycero-3-phosphocholine + H2O + a ferricytochrome b5 (EC 1.14.18.4; PHOSPHATIDYLCHOLINE-12-MONOOXYGENASE-RXN)
   enzyme: oleate 12-hydroxylase [Ricinus communis], encoded by FAH12; evidence: PMID 9085577. Note: A cDNA clone was isolated from seeds of ricinus communis. The cDNA was recombinantly expressed in transgenic arabidopsis and Nicotiana. The cDNA encodes a gene named FAH12 it has 67% identity with arabodopsis oleate 12 desaturase. The protein sequence has 3 histidine rich motifs which are conserved across all membrane bound desaturases. The enzyme is specificaly expressed in seeds and where the product ricinoleic acid accumulates.
3. a 1-acyl-2-ricinoleoyl-sn-glycero-3-phosphocholine + coenzyme A <=> ricinoleoyl-CoA + a 1-acyl-2-lyso-sn-glycero-3-phosphocholine (EC 2.3.1.23; RXN-19425)
   no enzyme is linked to this step in the database

Genes (1): FAH12
